Candidate Homo sapiens genes, from OCR of the figure and alias matching: MST1, LATS1, TEAD1, LATS2

Caption: Schematic representation of the Hippo signaling pathway. Left panel: when external signals are received, the Hippo signaling pathway is switched on. Phosphorylation of MST1/2 causes activation; the activated MST1/2 phosphorylates LATS1/2 and the activated LATS1/2 phosphorylates YAP. p-YAP is retained in the cytoplasm and the YAP in the nucleus is inactive. Right panel: when the external stimulation is removed, the Hippo pathway is switched off. YAP is not phosphorylated and can shuttle to the nucleus and interact with TEAD1 to induce the transcription of target genes and promote cell proliferation.
Paper: Expression of Key Factors of the Hippo Signaling Pathway in Yak (Bos grunniens) Mammary Gland. Peiyan Du, et al. Animals (Basel). 2022 Aug;12(16):2103. PMC9404922, F1
Pathway figure: Expression of Key Factors of the Hippo Signaling Pathway in Yak (Bos grunniens) Mammary Gland
